MNXR194050: long-chain fatty acid adenylase/transferase FadD26

Reaction: holo-[(phenol)carboxyphthiodiolenone synthase] + eicosanoate + ATP = icosanoyl-[(phenol)carboxyphthiodiolenone synthase] + diphosphate + AMP
Not balanced or not checked.
EC numbers: 6.2.1.59 (long-chain fatty acid adenylase/transferase FadD26)

The same reaction in each source database:
- Rhea 59156: eicosanoate + holo-[(phenol)carboxyphthiodiolenone synthase] + ATP = icosanoyl-[(phenol)carboxyphthiodiolenone synthase] + AMP + diphosphate
